indole-3-carbinol
Spodoptera litura, Comparative Toxicogenomics Database, MeSH C016517

Indole-3-carbinol results in increased expression of mRNA:
- GSTD4, GSTE1, GSTE9, GSTO1, GSTO2, GSTS3 (PMID 29749087)

Interactions in context:
- Acetylcysteine inhibits the reaction [indole-3-carbinol results in increased expression of GSTE1 mRNA] (PMID 29749087)

Effects on cell and tissue processes:
- Ethacrynic Acid promotes the reaction [indole-3-carbinol results in increased negative regulation of cell population proliferation], in Ovary, Cell Line (PMID 29749087)
- indole-3-carbinol results in increased negative regulation of cell population proliferation, in Ovary, Cell Line (PMID 29749087)
- indole-3-carbinol results in increased positive regulation of peroxidase activity, in Ovary, Cell Line (PMID 29749087)
- indole-3-carbinol results in increased positive regulation of reactive oxygen species biosynthetic process, in Ovary, Cell Line (PMID 29749087)
- indole-3-carbinol results in increased positive regulation of transcription from RNA polymerase II promoter in response to reactive oxygen species, in Ovary, Cell Line (PMID 29749087)
